Synechococcus elongatus PCC 7942: transport reactions

Source: SynelCyc

Reactions:
- chromate [out] => chromate [in] (TRANS-RXN490-3495; location: extracellular space to cytosol)
   enzyme: probable chromate transport transmembrane protein, encoded by srpC (SYNPCC7942_B2622); located in inner membrane; evidence: computational
   enzyme: Chromate transporter, encoded by SYNPCC7942_0390; located in membrane; evidence: computational
- a 7,8-dihydrobiopterin [out] => a 7,8-dihydrobiopterin [in] (TRANS-RXN490-3594; location: extracellular space to cytosol)
   enzyme: folate/biopterin transporter, encoded by SYNPCC7942_0197; located in membrane; evidence: computational
- Mg2+ [out] => Mg2+ [in] (TRANS-RXN490-3550; location: extracellular space to cytosol)
   enzyme: magnesium and cobalt transport protein CorA, encoded by corA (SYNPCC7942_1371); located in inner membrane; evidence: computational
   enzyme: magnesium transporter, encoded by mgtE (SYNPCC7942_1269); located in inner membrane; evidence: computational
- β-D-glucopyranose [out] => β-D-glucopyranose [in] (TRANS-RXN490-3506; location: extracellular space to cytosol)
   enzyme: glucose transport protein, encoded by SYNPCC7942_2238; located in membrane; evidence: computational
- folate [out] => folate [in] (TRANS-RXN490-3596; location: extracellular space to cytosol)
   enzyme: folate/biopterin transporter, encoded by SYNPCC7942_0197; located in membrane; evidence: computational
- a sugar [out] => a sugar [in] (TRANS-RXN490-3564; location: extracellular space to cytosol)
   enzyme: sugar (Glycoside-Pentoside-Hexuronide) transporter, encoded by SYNPCC7942_0571; located in membrane; evidence: computational
   enzyme: sugar transport, encoded by SYNPCC7942_0526, SYNPCC7942_0471; located in inner membrane
   enzyme: sugar transport, encoded by SYNPCC7942_0947 + SYNPCC7942_0948 + SYNPCC7942_0949 + SYNPCC7942_0950
- a cation [in] => a cation [out] (TRANS-RXN490-3525; location: inner membrane (sensu Gram-negative Bacteria), extracellular space to cytosol)
   enzyme: cation transporter, encoded by chaC (SYNPCC7942_1135); evidence: computational
   enzyme: Cation efflux family protein, encoded by SYNPCC7942_1989; located in inner membrane; evidence: computational
   enzyme: probable cation efflux system protein, encoded by SYNPCC7942_1869; located in membrane; evidence: computational
- sulfate [out] => sulfate [in] (TRANS-RXN490-3588; location: extracellular space to cytosol)
   enzyme: putative sulfate transporter, encoded by ltnT (SYNPCC7942_0366); located in membrane; evidence: computational
- H2O [in] + ATP [in] + K+ [out] => phosphate [in] + ADP [in] + K+ [in] (RXN490-3528; location: extracellular space to cytosol)
   enzyme: potassium-transporting ATPase D chain, encoded by SYNPCC7942_1729; located in membrane; evidence: computational
- H2O [in] + ATP [in] + an anion [out] => phosphate [in] + ADP [in] + an anion [in] (RXN490-3517; location: extracellular space to cytosol)
   enzyme: probable anion transporting ATPase, encoded by SYNPCC7942_2085; evidence: computational
- H2O [in] + ATP [in] + molybdate [out] => phosphate [in] + ADP [in] + molybdate [in] (RXN490-3538; location: extracellular space to cytosol)
   enzyme: molybdate transport system, encoded by modC (SYNPCC7942_1530) + modB (SYNPCC7942_1532) + modA (SYNPCC7942_1531); evidence: computational
- H2O [in] + ATP [in] + a sulfonate [out] => phosphate [in] + ADP [in] + a sulfonate [in] (RXN490-3510; location: extracellular space to cytosol)
   enzyme: sulfonate ABC transporter, encoded by srpM (SYNPCC7942_B2630) + srpL (SYNPCC7942_B2629) + srpK (SYNPCC7942_B2628); evidence: computational
- H2O [in] + ATP [in] + a dipeptide [out] => phosphate [in] + ADP [in] + a dipeptide [in] (RXN490-3584; location: extracellular space to cytosol)
   enzyme: ABC-type dipeptide/oligopeptide/nickel transport systems permease components-like, encoded by sek0025 (SYNPCC7942_0445); located in inner membrane; evidence: computational
- H2O [in] + ATP [in] + nitrate [out] => phosphate [in] + ADP [in] + nitrate [in] (RXN490-3512; location: extracellular space to cytosol)
   enzyme: nitrate transport system, encoded by nrtB (SYNPCC7942_1238) + nrtC (SYNPCC7942_1237) + nrtD (SYNPCC7942_1236) + nrtA (SYNPCC7942_1239); evidence: experimental, PMID 16594065, 8437564
- chloride [out] => chloride [in] (TRANS-RXN490-3536; location: inner membrane (sensu Gram-negative Bacteria), extracellular space to cytosol)
   enzyme: chloride channel-like, encoded by SYNPCC7942_1257; located in membrane; evidence: computational
   enzyme: putative chloride channel protein, CIC family, encoded by SYNPCC7942_1576; located in inner membrane; evidence: computational
   enzyme: CBS-domain chloride channel protein, encoded by SYNPCC7942_1588; located in membrane; evidence: computational
- K+ [out] => K+ [in] (TRANS-RXN490-3534; location: extracellular space to cytosol)
   enzyme: K+ transporter Trk, encoded by trkA2 (SYNPCC7942_1080); located in membrane; evidence: computational
   enzyme: potassium channel protein, encoded by TrkA1 (SYNPCC7942_0683); located in membrane; evidence: computational
   enzyme: potassium channel protein, encoded by kef (SYNPCC7942_1660); located in inner membrane; evidence: computational
- H+ [out] + ammonium [out] => H+ [in] + ammonium [in] (TRANS-RXN490-3504; location: extracellular space to cytosol)
   enzyme: ammonium transporter, encoded by amt1 (SYNPCC7942_0442); located in membrane; evidence: computational
   enzyme: ammonium transporter, encoded by amtB (SYNPCC7942_2279); located in membrane; evidence: experimental, PMID 17704220
   enzyme: ammonium transporter protein Amt1-like, encoded by SYNPCC7942_0965; evidence: computational
- H+ [in] + multidrug [in] => H+ [out] + multidrug [out] (TRANS-RXN490-3573; location: extracellular space to cytosol)
   enzyme: putative multidrug efflux MFS transporter, encoded by SYNPCC7942_0792; located in membrane; evidence: computational
- H+ [out] + phosphate [out] => H+ [in] + phosphate [in] (TRANS-RXN490-3498; location: extracellular space to cytosol)
   enzyme: putative phosphate permease, encoded by SYNPCC7942_0184; located in membrane; evidence: computational
- Na+ [out] + H+ [out] => Na+ [in] + H+ [in] (TRANS-RXN490-3599; location: inner membrane (sensu Gram-negative Bacteria), plasma membrane (sensu Bacteria))
   enzyme: Na+-dependent transporter-like, encoded by SYNPCC7942_0367, SYNPCC7942_0353; located in membrane; evidence: computational
- Mn2+ [out] + ATP [in] => Mn2+ [in] + ADP [in] + phosphate [in] (TRANS-RXN490-3598; location: extracellular space to cytosol)
   enzyme: Mn2+ transport, encoded by mntA2 (SYNPCC7942_2574) + mntB2 (SYNPCC7942_2573) + mntC2 (SYNPCC7942_2575)
   enzyme: manganese transport, encoded by mntA1 (SYNPCC7942_1317) + mntB1 (SYNPCC7942_1318) + mntC1 (SYNPCC7942_1316)
- ATP [in] + H2O [in] + phosphate [out] <=> ADP [in] + 2 phosphate [in] + H+ [in] (EC 3.6.3.27; 3.6.3.27-RXN; location: extracellular space to cytosol)
   enzyme: phosphate transport system, encoded by pstB (SYNPCC7942_2441) + pstC (SYNPCC7942_2443) + pstA (SYNPCC7942_2442)
- Ca2+ [out] + ATP [in] + H2O [in] => Ca2+ [in] + ADP [in] + phosphate [in] (TRANS-RXN-1444; location: inner membrane (sensu Gram-negative Bacteria))
   enzyme: Ca2+-transporting ATPase, encoded by pacL (SYNPCC7942_1082); located in inner membrane; evidence: experimental, PMID 8021228
- Fe3+ [out] => Fe3+ [in] (TRANS-RXN490-3603; location: inner membrane (sensu Gram-negative Bacteria))
   enzyme: high-affinity iron transporter, encoded by ftr1 (SYNPCC7942_2421); located in inner membrane; evidence: computational
- 2 H+ [in] => 2 H+ [out] (TRANS-RXN-218)
   enzyme: PetG, encoded by petG (SYNPCC7942_1479); located in thylakoid membrane (sensu Cyanobacteria)
   enzyme: PetD, encoded by petD (SYNPCC7942_2332); located in thylakoid membrane (sensu Cyanobacteria)
- H2O [in] + ATP [in] + a glycolipid [in] => phosphate [in] + ADP [in] + a glycolipid [out] (TRANS-RXN490-3601; location: inner membrane (sensu Gram-negative Bacteria))
   enzyme: glycolipid ABC exporter, encoded by devB (SYNPCC7942_1224) + devC (SYNPCC7942_1223); evidence: computational
- 4 H+ [in] => 4 H+ [out] (RXN0-5267; location: inner membrane (sensu Gram-negative Bacteria))
   enzyme: NADH dehydrogenase subunit 3, encoded by ndhC (SYNPCC7942_1180); located in thylakoid membrane (sensu Cyanobacteria)
   enzyme: NADH dehydrogenase subunit 1, encoded by ndhA (SYNPCC7942_1343); located in thylakoid membrane (sensu Cyanobacteria)
   enzyme: NADH dehydrogenase subunit 6, encoded by ndhG (SYNPCC7942_1345); located in membrane
- H+ [out] + Co2+ [out] => H+ [in] + Co2+ [in] (TRANS-RXN490-3602; location: inner membrane (sensu Gram-negative Bacteria))
   enzyme: cobalt transport system permease protein, encoded by mut3B (SYNPCC7942_2341); located in membrane; evidence: computational
- biotin [out] => biotin [in] (TRANS-RXN490-3597; location: extracellular space to cytosol)
   enzyme: biotin transport, encoded by bioY (SYNPCC7942_1727); located in inner membrane
- K+ [out] => K+ [in] (TRANS-RXN-190; location: inner membrane (sensu Gram-negative Bacteria))
   enzyme: putative flavoprotein involved in K+ transport, encoded by SYNPCC7942_0841; evidence: computational
- ammonium [out] => ammonium [in] (RXN-9615; location: extracellular space to cytosol)
   enzyme: ammonium transporter, encoded by amtB (SYNPCC7942_2279), amt1 (SYNPCC7942_0442); located in membrane
- H+ [in] + Ca2+ [out] => H+ [out] + Ca2+ [in] (RXN490-3613; location: extracellular space to cytosol)
   enzyme: Ca+2/H+ antiporter, encoded by cax (SYNPCC7942_0023); located in inner membrane; evidence: computational, PMID 14559898
- H+ [in] + Na+ [out] => H+ [out] + Na+ [in] (TRANS-RXN490-3501; location: plasma membrane (sensu Bacteria), extracellular space to cytosol)
   enzyme: Na+/H+ antiporter, encoded by nha (SYNPCC7942_2394), SYNPCC7942_1264, SYNPCC7942_0546, SYNPCC7942_0811, SYNPCC7942_2359, SYNPCC7942_0307; located in membrane; evidence: computational
   enzyme: K+-dependent Na+/Ca+ exchanger related-protein, encoded by SYNPCC7942_0242; located in membrane; evidence: computational
   enzyme: Na+:H+ antiporter, encoded by mnhB1 (SYNPCC7942_1468) + mnhB2 (SYNPCC7942_1469) + mnhD (SYNPCC7942_1473) + mnhC (SYNPCC7942_1474)
- a polypeptide [in] => a polypeptide [out] (TRANS-RXN0-181; location: inner membrane (sensu Gram-negative Bacteria))
   enzyme: Sec-dependent protein translocase, encoded by secE (SYNPCC7942_0636) + secY (SYNPCC7942_2214) + secG (SYNPCC7942_0468) + secA (SYNPCC7942_0289) + secD (SYNPCC7942_0142) + secF (SYNPCC7942_0141)
   enzyme: Sec-independent protein translocase, encoded by tatA (SYNPCC7942_0226) + tatC (SYNPCC7942_1578)
- an oligopeptide [out] + ATP [in] + H2O [in] => an oligopeptide [in] + phosphate [in] + ADP [in] (RXN490-3519; location: extracellular space to cytosol)
   enzyme: oligopeptide transport, encoded by dppC (SYNPCC7942_0823) + dppB (SYNPCC7942_0822) + ddpA (SYNPCC7942_0821)
   enzyme: probable oligopeptides ABC transporter permease protein, encoded by SYNPCC7942_2052; located in inner membrane; evidence: computational
   enzyme: oligopeptide-binding protein of oligopeptide ABC transporter, encoded by oppA (SYNPCC7942_1169); located in inner membrane; evidence: computational
   enzyme: ABC-type dipeptide/oligopeptide/nickel transport systems permease components-like, encoded by sek0025 (SYNPCC7942_0445); located in inner membrane; evidence: computational
- Cu2+ [out] + H2O [out] + ATP [out] <=> Cu2+ [in] + ADP [out] + phosphate [out] + H+ [out] (EC 3.6.3; TRANS-RXN-178)
   enzyme: copper-transporting ATPase, encoded by synA (SYNPCC7942_2317); located in inner membrane
- hydrogen carbonate [out] + ATP [in] + H2O [in] => hydrogen carbonate [in] + ADP [in] + phosphate [in] (TRANS-RXN490-3543-ATP; location: extracellular space to cytosol)
   enzyme: ATP-binding bicarbonate transporter, encoded by cmpA (SYNPCC7942_1488) + cmpB (SYNPCC7942_1489) + cmpC (SYNPCC7942_1490) + cmpD (SYNPCC7942_1491); evidence: experimental, PMID 10557362
- Cu2+ [in] + H2O [in] + ATP [in] => Cu2+ [out] + ADP [in] + phosphate [in] + H+ [in] (EC 3.6.3.4; 3.6.3.4-RXN; location: extracellular space to cytosol)
   enzyme: copper-transporting ATPase, encoded by synA (SYNPCC7942_2317); located in inner membrane
- a neutral amino acid [out] + H2O [in] + ATP [in] => a neutral amino acid [in] + phosphate [in] + ADP [in] (RXN490-3644; location: extracellular space to cytosol)
   enzyme: transport of neutral amino acids, encoded by natA (SYNPCC7942_1893) + natB (SYNPCC7942_1861) + natC (SYNPCC7942_1894) + natD (SYNPCC7942_2177)
- arsenite [in] + H2O [in] + ATP [in] => arsenite [out] + phosphate [in] + ADP [in] + H+ [in] (EC 3.6.3.16; 3.6.3.16-RXN; location: inner membrane (sensu Gram-negative Bacteria))
   enzyme: arsenite-activated ATPase (arsA), encoded by arsA (SYNPCC7942_1259)
- Na+ [in] + hydrogen carbonate [out] => Na+ [out] + hydrogen carbonate [in] (RXN490-3614; location: extracellular space to cytosol)
   enzyme: sodium-dependent bicarbonate transporter, encoded by ictB (SYNPCC7942_0357); located in membrane
   enzyme: sodiumdependent bicsrbonate transport, encoded by sbtA (SYNPCC7942_1475); located in membrane
- H2O [in] + ATP [in] + cyanate [out] => phosphate [in] + ADP [in] + cyanate [in] (RXN490-3609; location: extracellular space to cytosol)
   enzyme: cyanate ABC transporter, encoded by cynA (SYNPCC7942_2107) + cynB (SYNPCC7942_2106) + cynD (SYNPCC7942_2105); evidence: experimental, PMID 17122352
- a basic amino acid [out] + H2O [in] + ATP [in] => a basic amino acid [in] + phosphate [in] + ADP [in] (RXN490-3523; location: extracellular space to cytosol)
   enzyme: ABC-type amino acid transport system, encoded by SYNPCC7942_0246 + bgtB (SYNPCC7942_0247) + SYNPCC7942_0248 + SYNPCC7942_0249; evidence: computational
- sulfate [out] + H2O [in] + ATP [in] => sulfate [in] + ADP [in] + phosphate [in] + H+ [in] (EC 3.6.3.25; 3.6.3.25-RXN; location: extracellular space to cytosol)
   enzyme: Sulfate-transporting ATPase, encoded by sbpA (SYNPCC7942_1681) + cysW (SYNPCC7942_1685) + cysT (SYNPCC7942_1682) + cysA (SYNPCC7942_1680); evidence: experimental, PMID 2538823
   enzyme: sulfate permease, encoded by sulP (SYNPCC7942_1380); located in membrane; evidence: computational
- Fe3+ [out] + H2O [in] + ATP [in] <=> Fe3+ [in] + phosphate [in] + ADP [in] (EC 3.6.3; RXN490-3611; location: extracellular space to cytosol)
   enzyme: Fe (III) ABC transporter, encoded by futC (SYNPCC7942_1406) + futB (SYNPCC7942_1407) + mapA (SYNPCC7942_1408) + futA2 (SYNPCC7942_1409); evidence: computational, PMID 18424627
- phosphate [out] => phosphate [in] (TRANS-RXN0-470; location: inner membrane (sensu Gram-negative Bacteria))
   enzyme: Phosphate transport system substrate-binding protein, encoded by pstS (SYNPCC7942_2444); evidence: computational
- H2O [in] + ATP [in] + thiosulfate [out] => phosphate [in] + ADP [in] + thiosulfate [in] (RXN490-3603; location: extracellular space to cytosol)
   enzyme: thiosulfate ABC transporter, encoded by cysA (SYNPCC7942_1680) + sbpB (SYNPCC7942_1686) + cysU (SYNPCC7942_1687) + cysV (SYNPCC7942_1688); evidence: experimental, PMID 1708375
- hydrogen carbonate [out] => hydrogen carbonate [in] (TRANS-RXN-151; location: plasma membrane (sensu Bacteria))
   enzyme: bicarbonate transport induction protein, encoded by dc13 (SYNPCC7942_0358); evidence: computational
- a branched-chain amino acid [out] + H2O [in] + ATP [in] => a branched-chain amino acid [in] + phosphate [in] + ADP [in] (RXN490-3642; location: extracellular space to cytosol)
   enzyme: branched-chain amino acid ABC transporter, encoded by livG (SYNPCC7942_2493) + livH (SYNPCC7942_2495) + livF (SYNPCC7942_2492) + livM (SYNPCC7942_2494) + livJ (SYNPCC7942_2496); evidence: computational
- K+ [out] + H2O [in] + ATP [in] <=> ADP [in] + phosphate [in] + K+ [in] + H+ [in] (EC 3.6.3.12; 3.6.3.12-RXN; location: inner membrane (sensu Gram-negative Bacteria))
   enzyme: potassium-transporting ATPase, encoded by kdpB (SYNPCC7942_1669) + kdpC (SYNPCC7942_1671) + kdpA (SYNPCC7942_1668)
